# 6-Deoxy-L-altrose
KEGG compound C21033
Also called: 6-Deoxy-L-altropyranose

[Properties]
- Formula: C6H12O5
- Exact mass: 164.0685
- Mol weight: 164.16

[Cross-references]
- PubChem: 254816258
